IMP3 (SGD:S000001191)
Organism: Saccharomyces cerevisiae S288C
Type: Gene Ontology causal activity model

Annotated activities:
- IMP3 has RNA folding chaperone [PMID 15489263]
- IMP3 acts in rRNA processing [PMID 23980203]
- IMP3 acts in ribosomal small subunit biogenesis [PMID 23980203]
- IMP3 has snoRNA binding [PMID 15489263]
Other statements:
- IMP3 (part of 90S preribosome) [PMID 12150911]
- IMP3 (part of Mpp10 complex) [PMID 17515605]
- IMP3 (part of small-subunit processome) [PMID 12242301]